# Asap1 (ArfGAP with SH3 domain, ankyrin repeat and PH domain1)

Organism: Mus musculus
Source: PhosphoSitePlus regulatory sites

Modified sites with a known effect (2):
- Y308 phosphorylation: PKEVGGLyVASRANS | function: molecular association, regulation; activity, inhibited | protein binding: Pyk2 (induced) | other binding: Other (disrupted) | note: leads to less binding to phospholipids (including P(4,5)P2, PI(3,4,5)P3, and PI(3,4)P2) and less GAP activity toward Arf1 | PMID 12771146; 16413287
- Y782 phosphorylation: RDKQRLSyGAFTNQI | function: molecular association, regulation; activity, inhibited | other binding: Other (disrupted) | note: modulates DDEF1 phospholipid binding as well as ARF1 GTPase activity; leads to less binding to phospholipids (including P(4,5)P2, PI(3,4,5)P3, and PI(3,4)P2) and less GAP activity toward Arf1 | PMID 12771146; 16413287

Protein type: GAP; GAP, ARF; Motility/polarity/chemotaxis
UniProt: Q9QWY8
